Reaction: S-adenosyl-L-methionine:demethylspheroidene O-methyltransferase
KEGG reaction R07527

Equation:
1-Hydroxy-1,2-dihydrolycopene + S-Adenosyl-L-methionine <=> 3,4-Dihydroanhydrorhodovibrin + S-Adenosyl-L-homocysteine

Compounds:
S-Adenosyl-L-methionine (C00019, C15H22N6O5S)
S-Adenosyl-L-homocysteine (C00021, C14H20N6O5S)
3,4-Dihydroanhydrorhodovibrin (C15886, C41H60O)
1-Hydroxy-1,2-dihydrolycopene (C19795, C40H58O)

Substrate-product pairs:
S-Adenosyl-L-methionine / S-Adenosyl-L-homocysteine (RC00003)
3,4-Dihydroanhydrorhodovibrin / 1-Hydroxy-1,2-dihydrolycopene (RC02082)

Pathways:
Carotenoid biosynthesis (map00906)
Metabolic pathways (map01100)
Biosynthesis of secondary metabolites (map01110)

Enzymes:
demethylspheroidene O-methyltransferase (EC 2.1.1.210)

Orthologs:
demethylspheroidene O-methyltransferase (crtF, K09846)

Comment:
hydroxyneurosporene methyltransferase(crtF)
